Metabotropic glutamate receptor group III pathway

Organism: multiple species (generic pathway)
Source: PANTHER Pathway P00039

Group III Metabotropic Glutamate Receptors are composed of receptor proteins, mGlu4, mGlu6, mGlu7 and mGlu8, which are negatively coupled to PKA and intracellular cAMP signalling. These receptors are found in forebrain, retina, and cerebellum. Group III mGlu receptors have not been linked with as many neurological conditions as groups I and II, however they do appear to function as strong anticonvulsants in several experimental models of epilepsy. They also seem to be neuroprotective agents in models of ischemia.
Website=http://www.bris.ac.uk/Depts/Synaptic/info/glutamate.html
Website=http://www.ncbi.nlm.nih.gov/entrez/query.fcgi?cmd=Retrieve&db=pubmed&dopt=Abstract&list_uids=10514855
Website=http://www.ncbi.nlm.nih.gov/entrez/query.fcgi?cmd=Retrieve&db=pubmed&dopt=Abstract&list_uids=12575822
PMID: 10514855
PMID: 12575822

Steps (the source gives no order; links and order are inferred where one step's product is used by another):

1. Heterodimer association
Reaction: Ca2+ [axon terminus] + SNARE Complex [synaptic vesicle] -> Complex (SNARE Complex/Ca2+) [synaptic vesicle]
Where:
  SNARE Complex: family of Homo sapiens VAMP2, STX1B, SNAP23, STX1A, VTI1A, VAMP1, SNAP25, VAMP3, VAMP8, SNAP29; Anopheles gambiae 1271234, 1281784; Arabidopsis thaliana SNAP29, SNAP33, SNAP30; Aspergillus nidulans FGSC A4 ANIA_08769; Bos taurus VAMP8, SNAP25, STX1B, VAMP3, VAMP2, VAMP1; Caenorhabditis briggsae A0AAE9JL12; Caenorhabditis elegans snb-1, snap-29, ric-4, aex-4; Canis lupus familiaris VAMP8; Danio rerio snap25a, snap25b, stx1b; Drosophila melanogaster Syb, Snap29, nSyb, Snap25, Vti1a, Snap24; Gallus gallus SNAP25; Macaca mulatta VAMP2, SNAP23, SNAP25, VAMP8, STX1A, STX1B, SNAP29; Monodelphis domestica F6WJB1, F6XYX9, SNAP25; Mus musculus Snap29, Stx1b, Vamp3, Vamp8, Snap23, Vamp1, Snap25, Vamp2, Stx1a, Vti1a; Ornithorhynchus anatinus SNAP25; Pan troglodytes VAMP3, STX1A, VTI1A, SNAP29, VAMP2, SNAP23, SNAP25; Rattus norvegicus Vamp3, Stx1b, Vamp1, Stx1a, Vamp8, Snap29, Vamp2; Saccharomyces cerevisiae S288C SNC1; Schizosaccharomyces pombe 972h- syb1; Xenopus tropicalis stx1a, stx1b
  Complex (SNARE Complex/Ca2+) = complex of Ca2+, SNARE Complex {active}
Leads to: step 2

2. Transport
Reaction: Glutamate [synaptic vesicle] -> Glutamate
Positive regulators: Complex (SNARE Complex/Ca2+) [synaptic vesicle]
Leads to: step 13, step 3, step 14, step 15, step 16, step 17, step 7

3. Heterodimer association
Reaction: EAAT [axon terminus] + Glutamate -> Complex (EAAT/Glutamate) [axon terminus]
Where:
  EAAT: family of Homo sapiens SLC1A3, SLC1A7, SLC1A2, SLC1A6, SLC1A1; Anopheles gambiae 1270340, AGAP009443; Bos taurus SLC1A7, SLC1A2, SLC1A3, SLC1A1; Caenorhabditis briggsae A0AAE9FFF1, A0AAE8ZRT6; Caenorhabditis elegans glt-4, glt-1, glt-5; Canis lupus familiaris SLC1A6, SLC1A1, SLC1A3; Danio rerio slc1a3a, slc1a2b, slc1a1; Drosophila melanogaster Eaat1, Eaat2; Macaca mulatta SLC1A1, SLC1A7, SLC1A3, SLC1A2; Monodelphis domestica F6SB23, SLC1A1, SLC1A3; Mus musculus Slc1a1, Slc1a3, Slc1a6, Slc1a7, Slc1a2; Ornithorhynchus anatinus SLC1A2; Pan troglodytes SLC1A1, SLC1A2, SLC1A3, SLC1A7; Rattus norvegicus Slc1a6, Slc1a7, Slc1a2, Slc1a3, Slc1a1
  Complex (EAAT/Glutamate) = complex of Glutamate, EAAT
Leads to: step 4

4. Dissociation
Reaction: Complex (EAAT/Glutamate) -> EAAT + Glutamate
Compartment: axon terminus
Leads to: step 3, step 5

5. Heterodimer association
Reaction: Glutamate [axon terminus] + Vglut [synaptic vesicle] -> Complex (Vglut/Glutamate) [synaptic vesicle]
Where:
  Vglut: family of Homo sapiens SLC17A7; Bos taurus SLC17A7; Canis lupus familiaris SLC17A7; Macaca mulatta SLC17A7; Mus musculus Slc17a7; Rattus norvegicus Slc17a7
  Complex (Vglut/Glutamate) = complex of Glutamate, Vglut
Leads to: step 6

6. Dissociation
Reaction: Complex (Vglut/Glutamate) -> Glutamate + Vglut
Compartment: synaptic vesicle
Leads to: step 2, step 5

7. Heterodimer association
Reaction: Complex (mGluR4/6/ 7/8/ G-Protein/GDP) [axon terminus] + Glutamate -> Complex (mGluR4/6/ 7/8/ Glutamate/G-Protein/ GDP) [axon terminus]
Where:
  Complex (mGluR4/6/ 7/8/ G-Protein/GDP) = complex of GDP, mGluR4/6/7/8, G-Protein
  mGluR4/6/7/8: family of Homo sapiens GRM8, GRM7, GRM4, GRM6; Bos taurus GRM6, GRM7, GRM4; Canis lupus familiaris GRM6, GRM8; Macaca mulatta GRM7, GRM8, GRM4; Monodelphis domestica A0A5F8GSQ7, GRM4; Mus musculus Grm6, Grm4, Grm8, Grm7; Ornithorhynchus anatinus GRM8; Pan troglodytes GRM7, GRM4, GRM6; Rattus norvegicus Grm6, Grm8
  G-Protein: family of Homo sapiens GNG4, GNB2, GNB3, GNB4, GNGT2, GNG3, GNB1, GNB5, GNAI3, GNG5, GNAI1, GNG10, GNAI2, GNG8, GNG7; Anopheles gambiae 1276580, AGAP005912, 1276572, 1281667, AGAP005911; Arabidopsis thaliana GB1; Bos taurus GNG7, GNG5, GNB4, GNG10, GNB3, GNB1, GNG4, GNG8, GNB2, GNG3, GNGT2; Branchiostoma floridae LOC118430472; Caenorhabditis elegans gpb-2, gpb-1; Canis lupus familiaris GNB4, GNG8, GNG3, LOC119877015, A0A8I3PWP4, GNB1; Ciona intestinalis gi1; Danio rerio gnb4a, gnb3b, gnai2b, gng7, gng3, gnb5b, gngt2a, gnb3a, gnb1b, gng5, gnb1a, gnai2a, gnaia; Dictyostelium discoideum gpbA; Dictyostelium purpureum DICPUDRAFT_93216; Drosophila melanogaster Gbeta13F, Gbeta5, Gbeta76C, Galphai; Gallus gallus RCJMB04_22c19, GNB4, GNB1, GNG5; Ixodes scapularis Gbeta13F; Macaca mulatta GNAI2, GNB4, GNAI3, GNG4, GNB1, GNB3, GNG5, GNB5, GNG7; Monodelphis domestica GNG10, GNB3, GNB1, GNG8, A0A5F8GE23, GNG4, GNG3, GNB4; Mus musculus Gng3, Gnb3, Gnb2, Gnai3, Gnb1, Gng10, Gng5, Gng7, Gnai1, Gnb4, Gnb5, Gngt2, Gng8, Gng4, Gnai2; Neurospora crassa OR74A gnb-1; Ornithorhynchus anatinus GNG7, GNG4, GNG5, GNB4, GNB1; Pan troglodytes GNB4, GNG10, GNG4, GNG3, GNG5, GNAI2, GNAI3, GNB2, GNB3, GNB5; Rattus norvegicus Gng5, Gnb1, Gng7, Gnb2, Gnai2, Gnb3, Gng8, Gng3, Gnai1, Gnai3; Saccharomyces cerevisiae S288C STE4; Schizosaccharomyces pombe 972h- git5; Sclerotinia sclerotiorum 1980 UF-70 SS1G_03482; Xenopus tropicalis gng7, gnai3, gng3
  Complex (mGluR4/6/ 7/8/ Glutamate/G-Protein/ GDP) = complex of Glutamate, mGluR4/6/7/8, GDP, G-Protein
Leads to: step 8

8. Dissociation
Reaction: Complex (mGluR4/6/ 7/8/ Glutamate/G-Protein/ GDP) + GTP -> Complex (GTP/G-Protein) {active} + Complex (mGluR4/6/ 7/8/ Glutamate) {active} + GDP
Compartment: axon terminus
Where:
  Complex (GTP/G-Protein) {active} = complex of GTP, G-Protein
  Complex (mGluR4/6/ 7/8/ Glutamate) {active} = complex of mGluR4/6/7/8, Glutamate
Leads to: step 9

9. State transition
Reaction: AC -> AC {active}
Compartment: axon terminus
Catalyst: Complex (GTP/G-Protein) {active}
Where:
  AC: family of Homo sapiens ADCY10; Dictyostelium discoideum sgcA; Leptospira interrogans serovar Lai str. 56601 LA_4008; Macaca mulatta ADCY10; Mus musculus Adcy10; Pan troglodytes ADCY10; Rattus norvegicus Adcy10
Leads to: step 10

10. State transition
Reaction: ATP -> cAMP
Compartment: axon terminus
Catalyst: AC {active}
Leads to: step 11

11. State transition
Reaction: PKA -> PKA {active}
Compartment: axon terminus
Catalyst: cAMP
Where:
  PKA: family of Homo sapiens PRKACG, PRKAR2B, PRKAR1A, PRKAR2A, PRKACA, PRKAR1B, PRKX, PRKACB; Anopheles gambiae AGAP001384, AGAP004940, AGAP008039; Bos taurus PRKAR2A, PRKACB, PRKAR2B, PRKACA, PRKAR1A; Caenorhabditis elegans kin-2, kin-1; Canis lupus familiaris PRKAR2A, PRKACA, PRKAR2B; Danio rerio prkacab, prkar1b, prkar1aa, prkacbb, prkar1ab, prkar2ab; Dictyostelium discoideum pkaC, pkaR, pdeD, pdeE; Drosophila melanogaster Pka-R2, Pka-R1, Pka-C1, Pka-C3; Gallus gallus PRKAR1B, PRKAR1A; Leishmania major LMJF_35_4010, PKAC1, LMJF_35_3960; Leptospira interrogans serovar Lai str. 56601 LA_1929; Macaca mulatta PRKAR2B, PRKAR1A, PRKACB, PRKACG, PRKX, PRKACA, PRKAR2A; Monodelphis domestica F6R7N8, PRKACA; Mus musculus Prkar1b, Prkaca, Prkx, Prkacb, Prkar2b, Prkar2a, Prkar1a; Neurospora crassa OR74A mcb; Pan troglodytes PRKAR2B, PRKACG, PRKAR1A, PRKACA, PRKACB, PRKAR2A, PRKY; Rattus norvegicus Prkar2a, Prkaca, Prkar2b, Prkx, Prkacb; Saccharomyces cerevisiae S288C BCY1; Schizosaccharomyces pombe 972h- cgs1
Leads to: step 12

12. State transition
Reaction: Ca2+ -> Ca2+ {active}
Compartment: axon terminus
Catalyst: PKA {active}
Where:
  Ca2+: family of Homo sapiens CACNA1E, CACNA1B, CACNB1, CACNA1A; Bos taurus CACNA1E, CACNB1, CACNA1A, CACNA1B; Drosophila melanogaster cac; Macaca mulatta CACNA1E, CACNB1; Mus musculus Cacna1b, Cacna1a, Cacnb1, Cacna1e; Pan troglodytes CACNA1E; Rattus norvegicus Cacna1e, Cacna1b

13. Heterodimer association
Reaction: Glutamate + NMDA [cytosol] -> Complex (NMDA/Glutamate) [cytosol]
Where:
  NMDA: family of Homo sapiens GRIN1, GRIN3A, GRIN2A, GRIN2D, GRIN2B, GRIN2C; Anopheles gambiae 1281696; Bos taurus GRIN2B, GRIN3A; Caenorhabditis briggsae A0AAE9EC97; Caenorhabditis elegans nmr-1; Canis lupus familiaris GRIN2A, GRIN2B, GRIN3A, GRIN1; Danio rerio grin1b, grin1a; Drosophila melanogaster Nmdar2, Nmdar1; Gallus gallus GRIN2B, GRIN1; Macaca mulatta GRIN2A, GRIN3A, GRIN2B, GRIN1; Monodelphis domestica A0A5F8HDP6, GRIN2B; Mus musculus Grin2b, Grin2a, Grin2c, Grin2d, Grin3b, Grin1, Grin3a; Pan troglodytes GRIN3A, GRIN2B; Rattus norvegicus Grin2c, Grin1, Grin2a, Grin2d, Grin2b, Grin3b
  Complex (NMDA/Glutamate) = complex of Glutamate, NMDA

14. Heterodimer association
Reaction: Glutamate + mGluR 1/5 [cytosol] -> Complex (mGluR 1/5/ Glutamate) [cytosol]
Where:
  mGluR 1/5: family of Homo sapiens GRM1, GRM5; Canis lupus familiaris GRM5; Gallus gallus GRM5; Macaca mulatta GRM1, GRM5; Mus musculus Grm5, Grm1; Pan troglodytes GRM1; Rattus norvegicus Grm1, Grm5
  Complex (mGluR 1/5/ Glutamate) = complex of Glutamate, mGluR 1/5

15. Heterodimer association
Reaction: Glutamate + mGluR 5 -> Complex (mGluR 5/Glutamate)
Where:
  mGluR 5: family of Homo sapiens GRM5; Canis lupus familiaris GRM5; Gallus gallus GRM5; Macaca mulatta GRM5; Mus musculus Grm5; Rattus norvegicus Grm5
  Complex (mGluR 5/Glutamate) = complex of Glutamate, mGluR 5

16. Heterodimer association
Reaction: Glutamate + A/K [cytosol] -> Complex (A/K/ Glutamate) [cytosol]
Where:
  A/K: family of Homo sapiens GRIK5, GRIA3, GRIK4, GRIA4, GRIK2, GRIA2, GRIK3, GRIK1, GRIA1; Arabidopsis thaliana GLR3.2, GLR3.7; Bos taurus GRIK3, GRIA2, GRIK1, GRIA1; Caenorhabditis briggsae A0AAE9EL31; Caenorhabditis elegans glr-2, glr-1; Canis lupus familiaris GRIK5, GRIK3, GRIA2, GRIA3; Danio rerio grik1b, gria3b, gria2b, gria4b, grik6, gria4a, gria2a; Drosophila melanogaster GluRIB, GluRIA; Gallus gallus GRIA1, GRIA2, GRIK1, GRIK3, GRIK4, GRIK2, KBP; Macaca mulatta GRIK3, GRIA4, GRIK1, GRIK5, GRIA1, GRIK4, GRIA2, GRIA3; Monodelphis domestica GRIA1, A0A5F8G6Y9, F7G485, GRIK4, GRIA2, F6S5B1; Mus musculus Gria2, Grik4, Gria4, Grik3, Gria3, Grik1, Grik5, Grik2, Gria1; Ornithorhynchus anatinus GRIK3, GRIA3, GRIK2; Pan troglodytes GRIA2, GRIA3, GRIK3, GRIA1, GRIK4, GRIK1, GRIA4, GRIK2; Rattus norvegicus Grik5, Gria3, Grik4, Grik3, Gria2, Grik1, Gria4, Grik2
  Complex (A/K/ Glutamate) = complex of Glutamate, A/K

17. Heterodimer association
Reaction: Glutamate + EAAT -> Complex (EAAT/Glutamate)

18. Transport
Reaction: Ca2+ -> Ca2+ [axon terminus]
Positive regulators: Ca2+ {active} [axon terminus]

Members (65): ADCY10, CACNA1A, CACNA1B, CACNA1E, CACNB1, GNAI1, GNAI2, GNAI3, GNB1, GNB2, GNB3, GNB4, GNB5, GNG10, GNG3, GNG4, GNG5, GNG7, GNG8, GNGT2, GRIA1, GRIA2, GRIA3, GRIA4, GRIK1, GRIK2, GRIK3, GRIK4, GRIK5, GRIN1, GRIN2A, GRIN2B, GRIN2C, GRIN2D, GRIN3A, GRM1, GRM4, GRM5, GRM6, GRM7, GRM8, PRKACA, PRKACB, PRKACG, PRKAR1A, PRKAR1B, PRKAR2A, PRKAR2B, PRKX, SLC17A7, SLC1A1, SLC1A2, SLC1A3, SLC1A6, SLC1A7, SNAP23, SNAP25, SNAP29, STX1A, STX1B, VAMP1, VAMP2, VAMP3, VAMP8, VTI1A